MNXR177377: maltodextrin phosphorylase

Reaction: alpha-D-glucose 1-phosphate (MNXM1364214) = a debranched alpha-limit dextrin (MNXM7206) + phosphate (MNXM9)
Not balanced or not checked.
EC numbers: 2.4.1.1 (glycogen phosphorylase)

The same reaction in each source database:
- ModelSEED rxn25316 (maltodextrin phosphorylase; RXN-9025.c): Phosphate + CPD0-1027 = Glucose-1-phosphate
- ModelSEED rxn38470 (maltodextrin phosphorylase; RXN-9025.d): Phosphate + CPD0-1027 = Glucose-1-phosphate
